Organism: Escherichia coli K-12 MG1655
Source: EcoCyc 27.1

Steps:
1. H+ + L-ornithine => CO2 + putrescine (EC 4.1.1.17)
   enzyme: ornithine decarboxylase, encoded by speC (b2965); cofactors: pyridoxal 5'-phosphate; activated by GTP, anti-antizyme; inhibited by antizyme (noncompetitive), ppGpp, L-threonine 3-O-phosphate (noncompetitive), monofluoromethylornithine, monofluoromethylputrescine, 3-phospho-L-serine (noncompetitive), spermidine (competitive), O-phospho-L-tyrosine (noncompetitive), putrescine (competitive); Km L-ornithine 5600 µM; evidence: experimental, PMID 368795, 15587
   enzyme: ornithine decarboxylase, encoded by speF (b0693); cofactors: pyridoxal 5'-phosphate; activated by GDP, pppGpp, GTP, ppGpp; inhibited by spermidine, putrescine; Km L-ornithine 3600 µM; evidence: experimental, PMID 240388, 1939141, 21957966, 15587. Note: The enzyme was purified from E. coli UW44 [PMID 240388, 15587].
2. putrescine + 2-oxoglutarate <=> 4-aminobutanal + L-glutamate (EC 2.6.1.82)
   enzyme: putrescine aminotransferase, encoded by patA (b3073); cofactors: pyridoxal 5'-phosphate; Km putrescine 1430 µM, 2-oxoglutarate 19000 µM, putrescine 9200 µM; evidence: experimental, PMID 12617754, 3510672, 22636776, 30498244. Note: The enzyme was first characterized in E. coli B [PMID 14032656, 14058959, 14154456].  The enzyme was assayed in a coupled reaction with PatD [PMID 30498244].
3. 4-aminobutanal + NAD+ + H2O => 4-aminobutanoate + NADH + 2 H+ (EC 1.2.1.19)
   enzyme: γ-aminobutyraldehyde dehydrogenase, encoded by patD (b1444); inhibited by NADH (competitive); Km 1-butanal 196 µM, NADP+ 484 µM, 1-butanal 500 µM, 1-pentanal 200 µM, benzaldehyde 100 µM, 1-pyrroline 18 µM, NAD+ 37 µM, 4-aminobutanal 41 µM, NAD+ 54 µM; kcat NADP+ 2.11667 /s, 1-butanal 0.3 /s, NAD+ 5.65 /s, 4-aminobutanal 7.7 /s; evidence: computational, experimental, PMID 12952533, 16023116, 3510672, 3897201, 3129020, 15381418. Note: Enzyme activity has been tested with a series of medium-chain aldehydes [PMID 15381418].
   enzyme: aminobutyraldehyde dehydrogenase, encoded by puuC (b1300); evidence: experimental, PMID 22636776
4. 4-aminobutanal <=> 1-pyrroline + H2O (EC 2.6.1.82; spontaneous)
   follows step 2
5. putrescine + L-glutamate + ATP => H+ + γ-glutamyl-L-putrescine + ADP + phosphate (EC 6.3.1.11)
   enzyme: glutamate-putrescine ligase, encoded by puuA (b1297); cofactors: Mg2+; Km ATP 2350 µM, L-glutamate 2070 µM, putrescine 44600 µM; evidence: experimental, PMID 15590624, 18495664
6. γ-glutamyl-L-putrescine + H2O + oxygen => 4-(γ-glutamylamino)butanal + hydrogen peroxide + ammonium (EC 1.4.3)
   enzyme: γ-glutamylputrescine oxidase, encoded by puuB (b1301); evidence: experimental, PMID 15590624, 22636776
7. 4-(γ-glutamylamino)butanal + NAD(P)+ + H2O => 4-(γ-L-glutamylamino)butanoate + NAD(P)H + 2 H+ (EC 1.2.1.99)
   enzyme: γ-glutamyl-γ-aminobutyraldehyde dehydrogenase, encoded by puuC (b1300); evidence: experimental, PMID 15590624
8. 4-(γ-L-glutamylamino)butanoate + H2O => 4-aminobutanoate + L-glutamate (EC 3.5.1.94)
   enzyme: γ-glutamyl-γ-aminobutyrate hydrolase, encoded by puuD (b1298); Km 4-(γ-L-glutamylamino)butanoate 2930 µM; evidence: experimental, PMID 15590624

Genes (8): speC, speF, patA, patD, puuC, puuA, puuB, puuD

The pathway described above is: superpathway of ornithine degradation

Identifier: ORNDEG-PWY
Pathway class: Amines and Polyamines Degradation
Part of: superpathway of L-arginine and L-ornithine degradation
Sub-pathways: putrescine degradation II; putrescine degradation I
Linked pathways: L-ornithine -> transport of L-ornithine
